Cranioschisis
Organism: Homo sapiens
Source: DisGeNet, disease

Members (10):
- ACTB, ACTG1, CRBN, FGD1, HOXA1, HOXB1, L2HGDH, PAX3, PAX6, SPRED1